Organisms with evidence: Streptococcus pneumoniae
Source: MetaCyc
The source copy stores no step order; order and directions below are inferred from shared metabolites.

Reaction steps:
1. β-D-fructofuranose 6-phosphate + CTP + H+ => CDP-D-fructose + diphosphate (EC 2.7.7.-)
   enzyme: D-fructose-6-phosphate cytidylyltransferase [Streptococcus pneumoniae], encoded by mnp1 (Q4JZE6); activated by Ca2+, Ni2+, Fe2+, Mg2+; inhibited by Cu2+, EDTA
2. CDP-D-fructose + NAD(P)H + H+ => CDP-D-mannitol + NAD(P)+
   enzyme: CDP-D-fructose reductase [Streptococcus pneumoniae], encoded by mnp2 (Q4JZA9)

Genes (2): mnp1, mnp2

Pathway name: CDP-D-mannitol biosynthesis

Identifier: PWY-7127
Pathway class: CDP-sugar Biosynthesis
Expected taxonomic range: Bacteria
